Target: SPAG6
Organism: Homo sapiens
Identifier: O75602
Protein name: Sperm-associated antigen 6

Regulation collected from pathway and interaction resources:
FOXJ1 (Forkhead box protein J1) induces transcription of SPAG6 [ExTRI, NTNU.Curated, SIGNOR; PMID 20668334, 23822649]
FOXP3 (Forkhead box protein P3) regulates transcription of SPAG6 [HTRIdb; PMID 20554955]
SOX5 (Transcription factor SOX-5) induces transcription of SPAG6 [ExTRI, NTNU.Curated, TRRUST, DoRothEA confidence D; PMID 20668334]

Intercellular roles and location: ecm, intracellular